CMP-KDO biosynthesis II (from D-arabinose 5-phosphate)

Organisms with evidence: Zea mays, Arabidopsis thaliana, Pisum sativum, Zea mays
Source: PlantCyc 17.0

Identifier: PWY-5111
Pathway class: CMP-sugar Biosynthesis; CMP-3-deoxy-D-manno-octulosonate Biosynthesis
Expected taxonomic range: Embryophyta
References: PMID 10829033, 12754267, 12970500, 15070398, 11050325

Summary:
General Information: The acid sugar 3-deoxy-α-D-manno-2-octulosonate (KDO), in addition to being an important component of the lipopolysaccharides of Gram-negative bacteria, is also a component of the rhamnogalacturonan II (RGII) pectin fraction of the primary cell walls of most higher plants, including dicots, monocots and gymnosperms [PMID 7958328, 9779594]. To date, the specific contribution of KDO to RGII function, as well as the pathway leading to the synthesis, activation and incorporation of KDO into this polysaccharide remain largely unknown. In order to be incorporated into cell wall polymers, KDO requires to be activated; free KDO cannot be directly incorporated. This activation occurs through the unusual coupling of KDO to the monophosphonucleotide CMP, rather than to the more common diphosphonucleotides [PMID 11050325]. Enzymatic steps: The first two steps of this pathway deal with the formation of KDO from aldehydo-D-arabinose 5-phosphate. The first reaction is catalyzed by a family of genes called KDOPS (3-deoxy-D-manno-octulosonate-8-phosphate synthase). The bacterial KDOPSs are grouped in two classes: Class I and Class II. It has been proposed that the plant KDOPSs belong to a third class (stable against thermal denaturation, dimeric and non-metallo-enzymes) [PMID 15070398]. No plant enzymes have yet been shown to catalyze reaction EC 3.1.3.45 [PMID 15070398]. The last step of the pathway corresponds to the activation step of KDO. This step is catalyzed by a 3-deoxy-manno-octulosonate cytidylyltransferase called CMP-3-deoxy-D-manno-2-octulosonate synthetase (CKS). To date the only characterized representative of plant CKSs is the maize ZmCKS [PMID 10829033]. Note on this pathway variant: This pathway is almost identical to its variant CMP-3-deoxy-D-manno-octulosonate biosynthesis. The difference lies in the first step. Indeed, in plants (represented in this pathway), the origin of aldehydo-D-arabinose 5-phosphate is unknown and it was therefore judged inappropriate to include the isomerisation step of D-ribulose 5-phosphate into aldehydo-D-arabinose 5-phosphate in this pathways. This conversion, however, has not been disproved; but remains to be ascertained in plants.

Reactions in order:
1. D-arabinofuranose 5-phosphate + H2O + phosphoenolpyruvate => 3-deoxy-D-manno-octulosonate 8-phosphate + phosphate (EC 2.5.1.55; KDO-8PSYNTH-RXN)
   enzyme: 3-deoxy-8-phosphooctulonate synthase [Arabidopsis thaliana], gene not recorded; evidence: PMID 15070398, 12754267. Note: The Arabidopsis thaliana gene AtkdsA1 was isolated based on sequence similarity with its E. coli homologue, and heterologously expressed in E. coli. The purified recombinant enzyme was shown to have 3-deoxy-D-manno-octulosonate-8-phosphate synthase (KDOP synthase) activity. The enzyme does not appear to require any metal ions for activity as its activity is not affected by the presence of EDTA or DPA. Although the Arabidopsis enzyme was shown to be able to use 2-deoxy-D-ribose 5-phosphate as an alternative substrate (albeit with low catalytic efficiency), it could not use either D-erythrose 4-phosphate or D-ribose 5-phosphate. Finally, the thermostability of the protein is enhanced in the presence of PEP, while D-Arabinose 5-phosphate has no effect.
2. 3-deoxy-D-manno-octulosonate 8-phosphate + H2O => 3-deoxy-α-D-manno-2-octulosonate + phosphate (EC 3.1.3.45; KDO-8PPHOSPHAT-RXN)
   no enzyme is linked to this step in the database
3. 3-deoxy-α-D-manno-2-octulosonate + CTP => CMP-3-deoxy-β-D-manno-octulosonate + pyrophosphate (EC 2.7.7.38; CPM-KDOSYNTH-RXN)
   enzyme: CMP-3-deoxy-D-manno-2-octulosonate synthetase [Zea mays], encoded by CKS; evidence: PMID 10829033. Note: The Zea mays gene CKS was isolated through sequence homology with other CKSs from Gram-negative bacteria. A truncated version of the gene lacking the putative N-terminal signal peptide was heterologously expressed in E. coli and partially purified. The resulting protein was shown to catalyze the synthesis of CMP-KDO and not that of CDP-KDO demonstrating that, indeed, the maize CKS gene encodes a protein with CMP-KDO synthetase activity. The enzyme was shown to be inactive in the presence of ATP. Although the enzyme was significantly more effective more active with CTP than UTP at pH 7.0. The apparent Km values for CTP and UTP in the presence of 10 mM Mg2+ at pH 9.5 are 69 μM and 170 μM, respectively. Additionally, the CKS gene was shown to be able to complement the Salmonella thyphimurium kdsB mutant, defective in the gene coding for CKS.

Genes (1): CKS
